Reaction class: C1y-C8y:*-*:C2y+C2y+N1x-C8y+C8y+N1x; N2x-N1x:*-*:C2y+C8y-C8y+C8y
KEGG reaction class RC03478 (atom-type changes at the reaction centre, the different atoms and the matched atoms)

Substrate-product pairs
* 5,10-Dihydrophenazine-1-carboxylate / (10aS)-10,10a-Dihydrophenazine-1-carboxylate
* (5aS)-5,5a-Dihydrophenazine-1,6-dicarboxylate / 5,10-Dihydrophenazine-1,6-dicarboxylate

Reactions
* (5aS)-5,5a-Dihydrophenazine-1,6-dicarboxylate <=> 5,10-Dihydrophenazine-1,6-dicarboxylate (R11574)
* (10aS)-10,10a-Dihydrophenazine-1-carboxylate <=> 5,10-Dihydrophenazine-1-carboxylate (R11576)

Pathways
* Phenazine biosynthesis (rn00405)
* Metabolic pathways (rn01100)
* Biosynthesis of secondary metabolites (rn01110)
